Automatic matches of the figure's words to Homo sapiens gene names (unchecked): COCH

Caption: Six distinct ring-cleaving pathways present in three Roseobacter genomes. Shaded tabs indicate the presence of a pathway (light gray, S. pomeroyi; dark gray, Silicibacter sp. strain TM1040; medium gray, Jannaschia sp. strain CCS1). The gene(s) encoding the ring-cleaving enzymes is chromosomally located unless otherwise indicated within the tab. *, S. pomeroyi contains two copies of the gentisate pathway: one on the chromosome and one on megaplasmid pSPD. The arrowheads leading into the TCA cycle indicate multiple steps. CoA, coenzyme A.
Paper: Ecological Genomics of Marine Roseobacters . M. A. Moran, et al. Appl Environ Microbiol. 2007 Jul;73(14):4559-4569. PMC1932822, FIG. 3
Pathway figure: Six distinct ring-cleaving pathways present in three Roseobacter genomes
